A compound

Properties
- Formula: C15H14O4
- Exact mass: 258.0892
- Mol weight: 258.27

Reactions
- (S)-Dihydrodaidzein + NADPH + H+ <=> this compound + NADP+ (R13056, EC 1.1.1.-)
- this compound <=> Equol (R13057)

Pathways
- Degradation of flavonoids (map00946)
- Metabolic pathways (map01100)

Modules
- Equol biosynthesis, daidzein => equol (M00966)

The compound described above: (3S,4R)-Tetrahydrodaidzein
KEGG compound C22558

Cross-references
- PubChem: 497619917
